2-Hydroxy-dATP (cpd21208) in ModelSEED biochemistry

formula C10H12N5O13P3, charge -4, mass 507.0; SMILES Nc1[nH]c(=O)nc2c1ncn2[C@H]1C[C@H](O)[C@@H](COP(=O)([O-])OP(=O)([O-])OP(=O)([O-])[O-])O1; InChIKey UOACBPRDWRDEHJ-KVQBGUIXSA-J

Synonyms: 2'-deoxy-2-oxo-5'-O-({[(phosphonatooxy)phosphinato]oxy}phosphinato)-3-hydroadenosine; 2'-deoxyisoguanosine triphosphate(4-); 2-HO-dATP(4-); 2-Hydroxy-2'-deoxyadenosine 5'-triphosphate; 2-hydroxydeoxyadenosine 5'-triphosphate; 2-oxo-dATP

KEGG C19969; MetaCyc 2-HYDROXYDEOXYADENOSINE-5-TRIPHOSPHATE; ChEBI 77897

Consumed in:
- H2O + 2-Hydroxy-dATP => PPi + H+ + 2-Hydroxy-dAMP (rxn16674, EC 3.6.1.56)
- H2O + 2-Hydroxy-dATP => PPi + H+ + 2-hydroxydeoxyadenosine 5'-monophosphate (rxn26469, EC 3.6.1.-)